Goffin2010_L_plantarum_Metabolism (BioModels MODEL1011090000): Vitamins  Cofactor Biosynthesis
Organism: Lactiplantibacillus plantarum
8 reactions and 5 genes.

reaction | equation | compartment | EC | gene rule | PMID
DHFOR2: dihydrofolate reductase | 7 8 Dihydrofolate + NADP+ <-> Folate + Nicotinamide adenine dinucleotide phosphate reduced | cytosol | 1.5.1.3 | - | -
FOLt: folate transport via proton simport | Folate [extra_organism] + H [extra_organism] <-> Folate [cytosol] + H [cytosol] | several | - | - | -
DPR: 2 dehydropantoate 2 reductase | 2 Dehydropantoate + H + Nicotinamide adenine dinucleotide phosphate reduced -> NADP+ + R Pantoate | cytosol | 1.1.1.169 | lp_2532 or lp_2788 | -
DXPS: 1 deoxy D xylulose 5 phosphate synthase | Glyceraldehyde 3 phosphate + H + Pyruvate -> CO2 + 1 deoxy D xylulose 5 phosphate | cytosol | 2.2.1.7 | lp_2610 | -
MTHFD: methylenetetrahydrofolate dehydrogenase NADP | 5 10 Methylenetetrahydrofolate + NADP+ <-> 5 10 Methenyltetrahydrofolate + Nicotinamide adenine dinucleotide phosphate reduced | cytosol | 1.5.1.5 | lp_1599 | -
MTHFC: methenyltetrahydrofolate cyclohydrolase | H2O + 5 10 Methenyltetrahydrofolate <-> 10 Formyltetrahydrofolate + H | cytosol | 3.5.4.9 | lp_1599 | -
PTPAT: pantetheine phosphate adenylyltransferase | ATP + H + Pantetheine 4 phosphate <-> Dephospho CoA + Diphosphate | cytosol | 2.7.7.3 | lp_2133 | -
THMabc: thiamine transport via ABC system | ATP [cytosol] + H2O [cytosol] + Thiamin [extra_organism] -> ADP [cytosol] + H [cytosol] + Phosphate [cytosol] + Thiamin [cytosol] | several | - | - | -